Regulog: ACIAD1897 - Moraxellaceae
Species: Moraxellaceae
Database: RegPrecise 3
Regulator family: GntR/MocR
Regulator type: Transcription factor
Genomes: Acinetobacter sp. ADP1 (1 genes); Acinetobacter baumannii AB0057 (1 genes)
Most common sites: AACTGTATGGA-(8)-GCAGTACAGTT-(6)-AATTGTACTGC, AACTGTACTGT-(8)-ACATAACAGTT-(6)-AATTGTACTGC

Regulated gene orthologs, most conserved first:
- COG697 (Permease of the drug/metabolite transporter (DMT) superfamily, COG697(RhaT)): 2 of 2 genomes (ACIAD1896, AB57_2340)
